3 reactions in ModelSEED biochemistry, ordered through shared intermediates.

1. NADH + O2 + 3 H+ + Anthranilate => NAD + CO2 + NH3 + Catechol
  Anthranilate,NADH:oxygen oxidoreductase (1,2-hydroxylating, deaminating, decarboxylating), rxn00594; EC 1.14.12.1
2. NADPH + O2 + 3 H+ + Anthranilate => NADP + CO2 + NH3 + Catechol
  Anthranilate,NADPH:oxygen oxidoreductase (1,2-hydroxylating, deaminating, decarboxylating), rxn00595; EC 1.14.12.1
3. O2 + 3 H+ + Anthranilate + NADH-P-OR-NOP <=> CO2 + NH3 + Catechol + NAD-P-OR-NOP
  anthranilate hydroxylase, rxn17066; EC 1.14.12.1

These steps belong to the MetaCyc pathway anthranilate degradation I (aerobic).
Classes: 2-Aminobenzoate Degradation; Indole-3-acetate Degradation; 2-Nitrobenzoate Degradation; Nitrobenzoate Degradation; Plant Hormone Degradation; Nitroaromatic Compound Degradation; Hormone Degradation; Aromatic Compound Degradation; Degradation/Utilization/Assimilation
Contained in: 2-nitrobenzoate degradation II; indole-3-acetate degradation; superpathway of aromatic compound degradation via 3-oxoadipate; superpathway of aromatic compound degradation via 2-hydroxypentadienoate